Drug group: Buphenine
KEGG drug group DG00278

Members
* D07551  Buphenine (INN)
* D01543  Nylidrin hydrochloride (JAN)

Comment
* ATC code: C04AA02 G02CA02
